Ro 31-8220
Gallus gallus, Comparative Toxicogenomics Database, MeSH C064758

Effects on cell and tissue processes:
- Ro 31-8220 results in decreased neuron projection extension, in Spinal Cord, Cells, Cultured (PMID 9497005)
